UGT8 (2-hydroxyacylsphingosine 1-beta-galactosyltransferase, Q16880), Homo sapiens

Lipid metabolism enzyme curated in SwissLipids (SLP:000001432). Curated reactions: 1.

1. N-acyl-sphingoid base + UDP-alpha-D-galactose => UDP + a beta-D-galactosylceramide + H+ (RHEA:48345)